Organism: Homo sapiens

Regulation collected from pathway and interaction resources:
- AR (Androgen receptor) regulates transcription of [this gene product] [HTRIdb; PMID 20610535]

Intercellular roles and location: cell surface, extracellular, intracellular, receptor, transmembrane, transporter

Target: ABCC12
Identifier: Q96J65
Protein name: ATP-binding cassette sub-family C member 12